MNXR198431: reaction in the MetaNetX namespace

Reaction: mupirocin C1 (MNXM1372375) + H2O (WATER) = mupirocin P (MNXM819128)
Mass and charge balanced.
EC numbers: 4.2.1.M24

The same reaction in each source database:
- MetaCyc RXN-19862: mupirocin P => mupirocin C1 + H2O
